Organism: Xenopus tropicalis (Western clawed frog) (Silurana tropicalis)

Sub-pathway: L-arginine from L-ornithine and carbamoyl phosphate
Step 2 of 3: Argininosuccinate synthase, gene ass1, UniProt Q5M8Z6, EC 6.3.4.5
  L-citrulline + L-aspartate + ATP = 2-(N(omega)-L-arginino)succinate + AMP + diphosphate + H(+) [RHEA:10932]
  Location: Cytoplasm, cytosol
  Evidence for the pathway: by similarity

Pathway: L-arginine biosynthesis (amino-acid biosynthesis) in Xenopus tropicalis (Western clawed frog) (Silurana tropicalis).
